GNG11 (guanine nucleotide binding protein (G protein), gamma 11)
Signalling relations curated in SPIKE. Organism: Homo sapiens.

Member of: G-gamma proteins (family)
Interacts with: AMOTL2 (IP) [PMID 16189514]; ZHX1 (IP) [PMID 16169070, 16713569]